MNXR183194: Zeinoxanthin,hydrogen-donor:oxygen oxidoreductase (3'-hydroxylating)

Reaction: AH2 (MNXM1102421) + O2 (MNXM735438) + zeinoxanthin (MNXM739741) = lutein (MNXM1371524) + A (MNXM35) + H2O (WATER)
Not balanced or not checked.

The same reaction in each source database:
- ModelSEED rxn39818 (Zeinoxanthin,hydrogen-donor:oxygen oxidoreductase (3'-hydroxylating)): O2 + Zeinoxanthin + AH2 = H2O + Lutein + A
